Organism: Phocaeicola vulgatus (strain ATCC 8482 / DSM 1447 / JCM 5826 / CCUG 4940 / NBRC 14291 / NCTC 11154) (Bacteroides vulgatus)

Member: Fructose-1,6-bisphosphatase class 3, gene fbp (BVU_2901), UniProt A6L4C6, EC 3.1.3.11
  beta-D-fructose 1,6-bisphosphate + H2O = beta-D-fructose 6-phosphate + phosphate [RHEA:11064]
  Cofactors: Mn(2+)
  Evidence for the pathway: by sequence model
Member: Glucose-6-phosphate isomerase, gene pgi (BVU_4109), UniProt A6L7P7, EC 5.3.1.9
  alpha-D-glucose 6-phosphate = beta-D-fructose 6-phosphate [RHEA:11816]
  Location: Cytoplasm
  Function: Catalyzes the reversible isomerization of glucose-6-phosphate to fructose-6-phosphate.
  Evidence for the pathway: by sequence model
Member: Triosephosphate isomerase, gene tpiA (BVU_0466), UniProt A6KXL2, EC 5.3.1.1
  D-glyceraldehyde 3-phosphate = dihydroxyacetone phosphate [RHEA:18585]
  Location: Cytoplasm
  Evidence for the pathway: by sequence model

Pathway: gluconeogenesis (carbohydrate biosynthesis) in Phocaeicola vulgatus (strain ATCC 8482 / DSM 1447 / JCM 5826 / CCUG 4940 / NBRC 14291 / NCTC 11154) (Bacteroides vulgatus).
